Fzd6
Organism: Mus musculus
Protein name: Frizzled-6

Ligands in cell-cell communication lists:
- Wnt5a (Protein Wnt-5a): listed by Baccin 2020, Cain 2020, CellChatDB v2, CellTalkDB, ConnectomeDB2025, LIANA mouse consensus, NicheNet v1, OmniPath ligrecextra, Skelly 2018; ncWNT signalling; secreted signaling; KEGG: mmu04310; inferred from the human pair; stimulation; Cytokine; secreted ligand; curators' verdict: correct; PMID 21665003, 24873871, 39174501, 16273260
- Wnt3a (Protein Wnt-3a): listed by Baccin 2020, Cain 2020, CellTalkDB, ConnectomeDB2025, NicheNet v1, OmniPath ligrecextra, Skelly 2018; inferred from the human pair; stimulation; secreted ligand; curators' verdict: not expressed; PMID 24032637, 24873871, 19901330, 21128903, 21665003, 30594556
- Wnt4 (Protein Wnt-4): listed by Baccin 2020, Cain 2020, CellTalkDB, ConnectomeDB2025, NicheNet v1, OmniPath ligrecextra, Skelly 2018; stimulation; secreted ligand; curators' verdict: correct; PMID 21541287, 24032637, 15265686, 24873871, 31216173, 10557084
- Cthrc1 (Collagen triple helix repeat-containing protein 1): listed by Cain 2020, CellTalkDB, ConnectomeDB2025, LIANA mouse consensus, OmniPath ligrecextra, Skelly 2018; inferred from the human pair; PMID 18606138
- Sfrp1 (Secreted frizzled-related protein 1): listed by Baccin 2020, Cain 2020, LIANA mouse consensus, OmniPath ligrecextra, Skelly 2018; inhibition; secreted ligand; curators' verdict: correct; PMID 10347172
- Wnt11 (Protein Wnt-11): listed by CellChatDB v2, ConnectomeDB2025, LIANA mouse consensus, NicheNet v1, OmniPath ligrecextra; ncWNT signalling; secreted signaling; KEGG: mmu04310; inferred from the human pair; predicted; stimulation; PMID 29717114, 16273260
- Wnt1 (Proto-oncogene Wnt-1): listed by CellTalkDB, ConnectomeDB2025, NicheNet v1; inferred from the human pair; predicted; PMID 24873871
- Wnt16 (Protein Wnt-16): listed by Cain 2020, OmniPath ligrecextra, Skelly 2018; stimulation; PMID 32196115
- Wnt10b (Protein Wnt-10b): listed by CellTalkDB, ConnectomeDB2025; inferred from the human pair; PMID 24873871, 30594556, 33497493
- Wnt5b (Protein Wnt-5b): listed by CellChatDB v2, OmniPath ligrecextra; ncWNT signalling; secreted signaling; KEGG: mmu04310; stimulation; PMID 16273260
- Dsc2 (Desmocollin-2): listed by NicheNet v1; predicted
- Dsg2 (Desmoglein-2): listed by NicheNet v1; predicted
- Efnb1 (Ephrin-B1): listed by NicheNet v1; predicted
- Efnb2 (Ephrin-B2): listed by NicheNet v1; predicted
- Icam5 (Intercellular adhesion molecule 5): listed by NicheNet v1; predicted
- Itgb1 (Integrin beta-1): listed by NicheNet v1; predicted
- Jag2 (Protein jagged-2): listed by NicheNet v1; predicted
- Pcdh7: listed by NicheNet v1; predicted
- Ror1 (Inactive tyrosine-protein kinase transmembrane receptor ROR1): listed by OmniPath ligrecextra; stimulation
- Ror2 (Tyrosine-protein kinase transmembrane receptor ROR2): listed by OmniPath ligrecextra; stimulation
- Rtn4 (Reticulon-4): listed by NicheNet v1; predicted
- Ryk (Inactive tyrosine-protein kinase RYK): listed by OmniPath ligrecextra; stimulation
- Smoc2 (SPARC-related modular calcium-binding protein 2): listed by ConnectomeDB2025; inferred from the human pair; PMID 30594556
- Wnt2 (Protein Wnt-2): listed by ConnectomeDB2025; inferred from the human pair; PMID 24873871
- Wnt2b (Protein Wnt-2b): listed by ConnectomeDB2025; inferred from the human pair; PMID 39229119
- Wnt3 (Proto-oncogene Wnt-3): listed by CellTalkDB; PMID 19901330
- Wnt7a (Protein Wnt-7a): listed by ConnectomeDB2025; inferred from the human pair; PMID 24873871
- Wnt9b (Protein Wnt-9b): listed by ConnectomeDB2025; inferred from the human pair; PMID 24873871